Pathway: L-histidine biosynthesis
Organism: Bifidobacterium longum (strain DJO10A)

Class: Amino-acid biosynthesis

Sub-pathway: L-histidine from 5-phospho-alpha-D-ribose 1-diphosphate
Step 1 of 9: ATP phosphoribosyltransferase, gene hisG (BLD_0478), UniProt B3DS05, EC 2.4.2.17
  1-(5-phospho-beta-D-ribosyl)-ATP + diphosphate = 5-phospho-alpha-D-ribose 1-diphosphate + ATP [RHEA:18473]
  Cofactors: Mg(2+)
  Regulation: Feedback inhibited by histidine.
  Location: Cytoplasm
  Evidence for the pathway: by sequence model
Step 2 of 9: Phosphoribosyl-ATP pyrophosphatase, gene hisE (BLD_0479), UniProt B3DS06, EC 3.6.1.31
  1-(5-phospho-beta-D-ribosyl)-ATP + H2O = 1-(5-phospho-beta-D-ribosyl)-5'-AMP + diphosphate + H(+) [RHEA:22828]
  Location: Cytoplasm
  Evidence for the pathway: by sequence model
Step 3 of 9: Phosphoribosyl-AMP cyclohydrolase, gene hisI (BLD_0412), UniProt B3DRT9, EC 3.5.4.19
  1-(5-phospho-beta-D-ribosyl)-5'-AMP + H2O = 1-(5-phospho-beta-D-ribosyl)-5-[(5-phospho-beta-D-ribosylamino)methylideneamino]imidazole-4-carboxamide [RHEA:20049]
  Cofactors: Mg(2+), Zn(2+)
  Location: Cytoplasm
  Function: Catalyzes the hydrolysis of the adenine ring of phosphoribosyl-AMP.
  Evidence for the pathway: by sequence model
Step 4 of 9: 1-(5-phosphoribosyl)-5-[(5-phosphoribosylamino)methylideneamino] imidazole-4-carboxamide isomerase, gene hisA (BLD_0157), UniProt B3DQA4, EC 5.3.1.16
  1-(5-phospho-beta-D-ribosyl)-5-[(5-phospho-beta-D-ribosylamino)methylideneamino]imidazole-4-carboxamide = 5-[(5-phospho-1-deoxy-D-ribulos-1-ylimino)methylamino]-1-(5-phospho-beta-D-ribosyl)imidazole-4-carboxamide [RHEA:15469]
  Location: Cytoplasm
  Evidence for the pathway: by sequence model
Step 5 of 9: Imidazole glycerol phosphate synthase subunit HisF, gene hisF (BLD_0411), UniProt B3DRT8, EC 4.3.2.10
  5-[(5-phospho-1-deoxy-D-ribulos-1-ylimino)methylamino]-1-(5-phospho-beta-D-ribosyl)imidazole-4-carboxamide + L-glutamine = D-erythro-1-(imidazol-4-yl)glycerol 3-phosphate + 5-amino-1-(5-phospho-beta-D-ribosyl)imidazole-4-carboxamide + L-glutamate + H(+) [RHEA:24793]
  Location: Cytoplasm
  Evidence for the pathway: by sequence model
Step 6 of 9: Imidazoleglycerol-phosphate dehydratase, gene hisB (BLD_0154), UniProt B3DQA1, EC 4.2.1.19
  D-erythro-1-(imidazol-4-yl)glycerol 3-phosphate = 3-(imidazol-4-yl)-2-oxopropyl phosphate + H2O [RHEA:11040]
  Location: Cytoplasm
  Evidence for the pathway: by sequence model
